Organism: Homo sapiens

Regulation collected from pathway and interaction resources:
- JAG1 (Protein jagged-1) activates (majority of sources) or inhibits [this gene product] [ACSN, CellCall, CellChatDB, CellPhoneDB, CellTalkDB, Cui2007, DLRP, EMBRACE, Fantom5, HINT, HPMR, HPRD, ICELLNET, KEGG, KEGG-MEDICUS, NetPath, Ramilowski2015, SIGNOR, SPIKE, STRING, UniProt, Wang, connectomeDB2020, iTALK; PMID 22330899, 22363130, 11006133, 12482954, 14714274, 22353464, 22487239, 16921404, 18660822]
- JAG2 (Protein jagged-2) activates (majority of sources) or inhibits [this gene product] [CancerCellMap, CellCall, CellChatDB, CellPhoneDB, CellTalkDB, Cui2007, DLRP, EMBRACE, Fantom5, HPMR, HPRD, ICELLNET, KEGG-MEDICUS, NetPath, Ramilowski2015, SIGNOR, SPIKE, STRING, SignaLink3, UniProt, Wang, connectomeDB2020, iTALK; PMID 1100613311006130, 11006133, 22353464, 16921404, 16713569, 10958687, 18988627, 21071413, 23331499]
- DLL4 (Delta-like protein 4) activates [this gene product] [CellCall, CellChatDB, CellPhoneDB, CellTalkDB, DLRP, EMBRACE, ICELLNET, KEGG-MEDICUS, LRdb, Ramilowski2015, STRING, Wang, connectomeDB2020, iTALK; PMID 29230914, 22353464, 18182388, 29910816, 15137944, 19494260]
- ADAM10 (Disintegrin and metalloproteinase domain-containing protein 10) activates [this gene product] [ACSN, SignaLink3, Wang; PMID 19601831, 19704010, 19726682, 12651094, 23331499]
- DLL1 (Delta-like protein 1) activates [this gene product] [CancerCellMap, CellCall, CellChatDB, CellPhoneDB, CellTalkDB, Cui2007, DLRP, EMBRACE, Fantom5, HPRD, ICELLNET, KEGG-MEDICUS, NetPath, Ramilowski2015, SIGNOR, SPIKE, STRING, UniProt, Wang, Wojtowicz2020, connectomeDB2020, iTALK; PMID 11006133, 12482954, 22353464, 21685328, 11]
- ADAM17 (Disintegrin and metalloproteinase domain-containing protein 17) activates [this gene product] [ACSN, KEGG-MEDICUS, Wang; PMID 19601831, 19704010, 19726682]
- DLL3 (Delta-like protein 3) activates [this gene product] [CellCall, CellChatDB, CellPhoneDB, CellTalkDB, DLRP, EMBRACE, ICELLNET, KEGG, KEGG-MEDICUS, LRdb, Wang, connectomeDB2020, iTALK; PMID 22353464, 29910816, 16921404]
- DTX4 (E3 ubiquitin-protein ligase DTX4) activates [this gene product] [SignaLink3; PMID 10531053, 23331499]
- LTC4S (Leukotriene C4 synthase) activates [this gene product] [SignaLink3; PMID 11101851, 23331499]
- MAML2 (Mastermind-like protein 2) activates [this gene product] [Cui2007, HPRD, NetPath, SPIKE, SignaLink3, Wang; PMID 12370315, 23331499]
- MAML3 (Mastermind-like protein 3) activates [this gene product] [Cui2007, HPRD, NetPath, SIGNOR, SPIKE, SignaLink3, Wang; PMID 12370315, 23331499]
- APH1A+NCSTN+PSEN1+PSENEN complex activates [this gene product] [SIGNOR; PMID 25610395]
- DLK1 (Protein delta homolog 1) acts on [this gene product] [CellChatDB, CellPhoneDB, CellTalkDB, DLRP, ICELLNET, LRdb, connectomeDB2020, iTALK; PMID 22353464]
- DSCAM (Cell adhesion molecule DSCAM) acts on [this gene product] [Cellinker, Wojtowicz2020; PMID 32822567]
- MAML1 (Mastermind-like protein 1) activates [this gene product] [Cui2007, HPRD, NetPath, SIGNOR, SPIKE, Wang; PMID 11101851]
- PSEN1 (Presenilin-1) activates [this gene product] [CellTalkDB, EMBRACE, Fantom5, HPRD, NetPath, Ramilowski2015, SPIKE, Wang, connectomeDB2020, iTALK; PMID 11518718]
- PSEN2 (Presenilin-2) activates [this gene product] [Cui2007, HPRD, NetPath, SPIKE, Wang; PMID 11518718]
- SCGB3A1 (Secretoglobin family 3A member 1) acts on [this gene product] [CellTalkDB; PMID 32103204]
- THBS2 (Thrombospondin-2) acts on [this gene product] [CellTalkDB, Cellinker, EMBRACE, Fantom5, Ramilowski2015, STRING, connectomeDB2020, iTALK; PMID 19147503]
- Signalling regulators without a cited paper, each activates [this gene product]: APH1A, FURIN, IL6, LFNG, NCSTN, PSENEN, RFNG [Wang]; KAT5 [Cui2007, Wang]; NFX1+PSEN1 [KEGG-MEDICUS]
- Signalling regulators without a cited paper, each inhibits [this gene product]: DVL1, DVL2, DVL3, NUMB, NUMBL [Wang]
- Signalling regulators without a cited paper, each activates (majority of sources) or inhibits [this gene product]: MFNG [KEGG-MEDICUS, Wang]
- AR (Androgen receptor) regulates transcription of [this gene product] [HTRIdb; PMID 20610535]
- FOXO3 (Forkhead box protein O3) represses transcription of [this gene product] [SIGNOR; PMID 24749067]
- MSX1 (Homeobox protein MSX-1) induces transcription of [this gene product] [TRRUST, DoRothEA confidence D; PMID 18201699]
- SMAD3 (SMAD family member 3) induces transcription of [this gene product] [ExTRI, NTNU.Curated; PMID 17981798]
- TCF12 (Transcription factor 12) induces transcription of [this gene product] [SIGNOR; PMID 22577461]
- hsa-miR-1-3p targets the mRNA of [this gene product] [miRTarBase; PMID 22210864, 23055528]
- hsa-miR-206 targets the mRNA of [this gene product] [miR2Disease, miRDeathDB, miRTarBase, ncRDeathDB; PMID 19723635, 25607234]
- hsa-miR-1299 targets the mRNA of [this gene product] [miRTarBase; PMID 32468036]
- hsa-miR-136* targets the mRNA of [this gene product] [miRTarBase; PMID 27887917]
- hsa-miR-150 targets the mRNA of [this gene product] [miRTarBase; PMID 21551231]
- hsa-miR-491 targets the mRNA of [this gene product] [miRTarBase; PMID 27035429]
- Small molecules without a cited paper, each acts on [this gene product]: 121513889 [CancerDrugsDB]
- Binding partners, no direction known: ABL1 [DOMINO, SPIKE; PMID 17474147]; KAT2B [CancerCellMap, Cui2007, HPRD, NetPath, SPIKE, Wang; PMID 11404076]; NCK1 [DOMINO, SPIKE; PMID 17474147]; [this gene product] [DIP, HINT, NetPath; PMID 26051713, 34095881, 11006133, 11404076, 11518718, 12370315]; SMAD1 [Cui2007, Wang]; SMAD4 [Cui2007, Wang]; SNW1 [CancerCellMap, Cui2007, HPRD, NetPath, SPIKE, Wang; PMID 11404076]

Intercellular roles and location: adhesion, cell adhesion, cell surface, cell surface ligand, extracellular, intracellular, matrix adhesion, plasma membrane, plasma membrane transmembrane, receptor, transmembrane, transmembrane predicted
NetPath pathways: Notch
SignaLink pathways: Notch

Target: NOTCH3
Identifier: Q9UM47
Protein name: Neurogenic locus notch homolog protein 3